MNXR117957: RXN-13233.c

Reaction: S-adenosyl-L-homocysteine (MNXM1102167) + 2-oxoglutarate (MNXM1368744) + 2 H(+) (MNXM1) + Gentamicin A (MNXM727139) + H2O2 (MNXM732620) = S-adenosyl-L-methionine (MNXM1363767) + Gentamicin A2 (MNXM54873) + O2 (MNXM735438) + L-glutamate (MNXM741173)
Mass and charge balanced.
Compounds:
- S-adenosyl-L-homocysteine (MNXM1102167; chebi:57856), C14H20N6O5S, charge 0, SMILES NC1=NC=NC2=C1N=CN2[C@@H]1O[C@H](CSCC[C@H]([NH3+])C(=O)[O-])[C@@H](O)[C@H]1O
- 2-oxoglutarate (MNXM1368744; chebi:16810), C5H4O5, charge -2, SMILES O=C([O-])CCC(=O)C(=O)[O-]
- H(+) (MNXM1; mnx:PROTON), H, charge 1, SMILES [H+]
- Gentamicin A (MNXM727139; keggC:C01917), C18H36N4O10, charge 0, SMILES CN[C@@H]1[C@@H](O)[C@@H](O[C@@H]2[C@@H](O)[C@H](O[C@H]3O[C@H](CO)[C@@H](O)[C@H](O)[C@H]3N)[C@@H](N)C[C@H]2N)OC[C@H]1O
- H2O2 (MNXM732620; chebi:16240), H2O2, charge 0, SMILES [H]OO[H]
- S-adenosyl-L-methionine (MNXM1363767; chebi:59789), C15H23N6O5S, charge 1, SMILES C[S+](CC[C@H]([NH3+])C(=O)[O-])C[C@H]1O[C@@H](N2C=NC3=C2N=CN=C3N)[C@H](O)[C@@H]1O
- Gentamicin A2 (MNXM54873; chebi:81279), C17H33N3O11, charge 0, SMILES N[C@H]1[C@@H](O[C@H]2[C@H](O)[C@@H](O[C@H]3OC[C@@H](O)[C@H](O)[C@H]3O)[C@H](N)C[C@@H]2N)O[C@H](CO)[C@@H](O)[C@@H]1O
- O2 (MNXM735438; chebi:15379), O2, charge 0, SMILES O=O
- L-glutamate (MNXM741173; chebi:29985), C5H8NO4, charge -1, SMILES [NH3+][C@@H](CCC(=O)[O-])C(=O)[O-]

The same reaction in each source database:
- MetaCyc RXN-13233: S-adenosyl-L-methionine + gentamicin A2 + dioxygen + L-glutamate => gentamicin A + S-adenosyl-L-homocysteine + hydrogen peroxide + 2-oxoglutarate + H+
- ModelSEED rxn23487 (RXN-13233.c): O2 + S-Adenosyl-L-methionine + L-Glutamate + Gentamicin A2 = S-Adenosyl-homocysteine + 2-Oxoglutarate + H2O2 + H+ + Gentamicin A
